Organism: Escherichia coli K-12 MG1655
Source: EcoCyc 27.1

Reactions in order:
1. D-erythrose 4-phosphate + H2O + NAD+ => 4-phospho-D-erythronate + NADH + 2 H+ (EC 1.2.1.72)
   enzyme: D-erythrose-4-phosphate dehydrogenase, encoded by epd (b2927); inhibited by pyridoxal 5'-phosphate; Km D-erythrose 4-phosphate 510 µM, NAD+ 800 µM, NAD+ 74 µM, D-erythrose 4-phosphate 960 µM; kcat D-erythrose 4-phosphate 200 /s, NAD+ 20 /s, NAD+ 169 /s; evidence: experimental, PMID 7751290
2. 4-phospho-D-erythronate + NAD+ => H+ + (3R)-3-hydroxy-2-oxo-4 phosphonooxybutanoate + NADH (EC 1.1.1.290)
   enzyme: erythronate-4-phosphate dehydrogenase, encoded by pdxB (b2320); cofactors: NAD+; Km 4-phospho-D-erythronate 2.9 µM; kcat 4-phospho-D-erythronate 1.4 /s; evidence: experimental, PMID 7751290, 20831184
3. (3R)-3-hydroxy-2-oxo-4 phosphonooxybutanoate + L-glutamate <=> 4-phospho-hydroxy-L-threonine + 2-oxoglutarate (EC 2.6.1.52)
   enzyme: phosphohydroxythreonine aminotransferase, encoded by serC (b0907); cofactors: pyridoxal 5'-phosphate; Km 4-phospho-hydroxy-L-threonine 110 µM; evidence: experimental, PMID 8706854
4. 4-phospho-hydroxy-L-threonine + NAD+ => 3-amino-1-hydroxyacetone 1-phosphate + CO2 + NADH (EC 1.1.1.262)
   enzyme: 4-hydroxythreonine-4-phosphate dehydrogenase, encoded by pdxA (b0052); cofactors: Zn2+; Km 4-phospho-hydroxy-L-threonine 85 µM; kcat 4-phospho-hydroxy-L-threonine 1.66 /s, 4-phospho-hydroxy-L-threonine 1.4 /s; evidence: experimental, PMID 10225425, 15026039
5. pyruvate + D-glyceraldehyde 3-phosphate + H+ => CO2 + 1-deoxy-D-xylulose 5-phosphate (EC 2.2.1.7)
   enzyme: 1-deoxy-D-xylulose-5-phosphate synthase, encoded by dxs (b0420); cofactors: thiamine diphosphate; inhibited by fluoropyruvate (competitive), methyl-acetylphosphonate (competitive); Km D-glyceraldehyde 3-phosphate 28 µM, pyruvate 48.7 µM, D-glyceraldehyde 3-phosphate 23.5 µM, pyruvate 2900 µM, pyruvate 1100 µM, D-glyceraldehyde 3-phosphate 226 µM, D-glyceraldehyde 3-phosphate 240 µM, pyruvate 96 µM; kcat D-glyceraldehyde 3-phosphate 1.7 /s, pyruvate 2.56 /s, pyruvate 4.1 /s; evidence: experimental, PMID 12597635, 9371765, 10648511, 9482846, 11520037, 21878632, 23824585. Note: The kinetic constants vary under different buffer conditions [PMID 19778006, 21878632].  The thiamine diphosphate analog 2'-methoxythiamin diphosphate (MeOThDP) can support low levels of enzymatic activity in place of ThDP [PMID 26813608].
6. 3-amino-1-hydroxyacetone 1-phosphate + 1-deoxy-D-xylulose 5-phosphate => H+ + pyridoxine 5'-phosphate + phosphate + 2 H2O (EC 2.6.99.2)
   enzyme: pyridoxine 5'-phosphate synthase, encoded by pdxJ (b2564); evidence: experimental, PMID 10225425
   follows step 4
7. oxygen + pyridoxine 5'-phosphate => hydrogen peroxide + pyridoxal 5'-phosphate (EC 1.4.3.5)
   enzyme: pyridoxine 5'-phosphate oxidase, encoded by pdxH (b1638); cofactors: FMN; inhibited by 4-deoxypyridoxine 5'-phosphate (competitive), pyridoxal 5'-phosphate (mixed), pyridoxal 5'-phosphate (competitive), pyridoxine 5'-phosphate; Km pyridoxine 5'-phosphate 1.6 µM, pyridoxine 5'-phosphate 0.3 µM, pyridoxine 5'-phosphate 368 µM, pyridoxine 5'-phosphate 2 µM; kcat pyridoxine 5'-phosphate 0.25 /s, pyridoxine 5'-phosphate 0.13 /s, pyridoxine 5'-phosphate 0.3 /s, pyridoxine 5'-phosphate 33 /s, pyridoxine 5'-phosphate 1.72 /s; evidence: experimental, PMID 14342514, 13778735, 7860596, 7696318, 9693059, 11786019, 31484724, 34019876. Note: The differences in the kinetic data reported by different authors may be due to differences in activities of the tagged enzymes that were used.
8. H+ + NADPH + pyridoxal <=> NADP+ + pyridoxine (EC 1.1.1.65)
   enzyme: pyridoxal reductase, encoded by pdxI (b1406); Km pyridoxal 31 µM; kcat pyridoxal 84 /s; evidence: experimental, PMID 27941785, 32253339
9. ATP + pyridoxine => H+ + ADP + pyridoxine 5'-phosphate (EC 2.7.1.35)
   enzyme: pyridoxine kinase, encoded by pdxK (b2418); cofactors: Mg2+; inhibited by 4-amino-2-methyl-5-pyrimidinemethanol (competitive), 4-deoxypyridoxine (competitive); Km pyridoxine 66 µM, pyridoxine 28.5 µM, pyridoxine 25 µM, ATP 650 µM; kcat pyridoxine 0.3 /s, pyridoxine 0.36 /s; evidence: experimental, PMID 15249053, 2540841
10. ATP + pyridoxamine => H+ + ADP + pyridoxamine 5'-phosphate (EC 2.7.1.35)
   enzyme: pyridoxamine kinase, encoded by pdxK (b2418); cofactors: Mg2+; inhibited by 4-deoxypyridoxine (competitive); Km pyridoxamine 2400 µM, pyridoxamine 30 µM, ATP 600 µM; kcat pyridoxamine 0.7 /s; evidence: experimental, PMID 8764513, 15249053, 2540841
11. oxygen + H2O + pyridoxamine 5'-phosphate => ammonium + hydrogen peroxide + pyridoxal 5'-phosphate (EC 1.4.3.5)
   enzyme: pyridoxamine 5'-phosphate oxidase, encoded by pdxH (b1638); cofactors: FMN; inhibited by 4-deoxypyridoxine 5'-phosphate (competitive), pyridoxal 5'-phosphate (mixed), pyridoxal 5'-phosphate (competitive); Km pyridoxamine 5'-phosphate 36.92 µM, pyridoxamine 5'-phosphate 400 µM, pyridoxamine 5'-phosphate 105 µM; kcat pyridoxamine 5'-phosphate 0.0215 /s, pyridoxamine 5'-phosphate 28 /s, pyridoxamine 5'-phosphate 0.76 /s; evidence: experimental, PMID 7860596, 7696318, 28039149, 31484724. Note: The differences in the kinetic data reported by different authors may be due to differences in activities of the tagged enzymes that were used.
12. ATP + pyridoxal => H+ + ADP + pyridoxal 5'-phosphate (EC 2.7.1.35)
   enzyme: pyridoxal kinase, encoded by pdxY (b1636); evidence: experimental, PMID 15249053, 9537380, 33269909
   enzyme: pyridoxal kinase, encoded by pdxK (b2418); cofactors: Mg2+, K+; inhibited by pyridoxal, pyridoxal 5'-phosphate, 4-deoxypyridoxine (competitive), AMP (competitive), 5-deoxypyridoxal (competitive), pyridoxal (competitive), pyridoxamine (competitive), pyridoxamine 5'-phosphate, pyridoxine 5'-phosphate; Km pyridoxal 240 µM, pyridoxal 60 µM, ATP 460 µM, ATP 600 µM, pyridoxal 50 µM, ATP 450 µM, pyridoxal 100 µM; kcat pyridoxal 2.3 /s, pyridoxal 4 /s; evidence: experimental, PMID 15249053, 16740960, 22848564, 25655354, 2540841. Note: The source of the enzyme purified and characterized in [PMID 4917899] was E. coli B.

Genes (10): epd, pdxB, serC, pdxA, dxs, pdxJ, pdxH, pdxI, pdxK, pdxY

This is the pathway superpathway of pyridoxal 5'-phosphate biosynthesis and salvage

Identifier: PWY0-845
Synonyms: vitamin B6 biosynthesis and salvage
Pathway class: Vitamin B6 Biosynthesis
Sub-pathways: pyridoxal 5'-phosphate biosynthesis I; pyridoxal 5'-phosphate salvage I
Evidence: experimental

Summary:
This superpathway shows the various ways that E. coli can obtain pyridoxal 5'-phosphate, a coenzyme for many enzymes that participate in amino acid and glycogen metabolism. It can be synthesized de novo from erythrose-4-phosphate, glyceraldehyde-3-phoshpate, and pyruvate [PMID 12896974, 9696782]. It can also be obtained via salvage pathways from certain precursors, pyridoxal, pyroxidine and pyridoxamine, that might be available in the environment [PMID 323431, 9537380, 8764513].
